Vmn1r214: innate immunity interactions
Curated in InnateDB. Organism: Mus musculus.

Vmn1r214 interacts with Irf8 (physical association; Vmn1r214 dna). chromatin immunoprecipitation array, macrophage, ascites, PMID 21731497